Transcription factor: Dll (Distal-less)
Species: Drosophila melanogaster
Database: DroID transcription factor to gene interactions

Targets from REDfly-18-JAN-11 (2):
- Dll (Distal-less)
- ss (spineless)

Targets from modENCODE-24-JAN-11 (72):
Amun, ArfGAP3, Atg1, Blimp-1, bun, by, capt, CG12379, CG13085, CG13895, CG14074, CG1677, CG17328, CG2059, CG2991, CG32452, CG42671, CG43658, CG4456, cic, crol, cwo, Cyt-c-d, D2hgdh, eIF1,
eIF3l, Ent2, Exn, Fer1HCH, Fer2LCH, fz, fz2, Gapdh2, heix, Hex-A, how, Hsp22, jvl, l(2)k01209, l(3)neo38, MagR, metro, mir-1, mir-1002, mir-14, mir-184, mir-315, mir-8, mir-968, mir-987,
mir-ban, mir-bft, mlt, neur, Nrx-IV, numb, out, Pax, Pdk1, RhoGAP18B, RpL28, RyR, Sap130, Sema1a, sesB, Sgt1, tacc, Tango14, Ten-m, Traf4, Trmt6, Vha100-2
